UBE2L3: pathway-derived functional interactions
Reactome functional interaction network. Organism: Homo sapiens.

UBE2L3 acts on [activation] SNCA.
UBE2L3 acts on and is acted on by [catalysis, same complex, shared input] PRKDC, RNF144A, RPS27A, UBA52, UBB, UBC.
UBE2L3 is acted on by [catalysis, same complex, same reaction, shared input] PRKN.
UBE2L3 is acted on by [catalysis, shared input] MFN2, TOMM20.
UBE2L3 is acted on by [expression control] BCL3, CEBPA, EGR1, ELF1, ESR1, ETS1, FOSL1, GATA2, HDAC2, IRF1, JUN, MYC, SIN3A, SMARCA4, SP1, STAT1, TAF1, YY1.
UBE2L3 is functionally linked, without direction, to [catalysis, inhibition, same complex, shared input] RBCK1, RNF31, SHARPIN.
UBE2L3 is functionally linked, without direction, to [catalysis, inhibition, shared input] BIRC2, BIRC3, CYLD, RIPK1, SPATA2, TNF, TNFRSF1A, TRADD, TRAF2.
UBE2L3 is functionally linked, without direction, to [same complex, shared input] BARD1, BRCA1, CFLAR, ITCH, MLKL, RIPK3.
UBE2L3 is functionally linked, without direction, to [shared input] UBA1, UBA6.